E3 Ubiquitin Ligases: Potential Therapeutic Targets for Skeletal Pathology and Degeneration
E3 Ubiquitin Ligases: Potential Therapeutic Targets for Skeletal Pathology and Degeneration. Ruiyin Zeng, et al. Stem Cells Int. 2022;2022:6948367. PMC9532118, F1

The E3 ubiquitin ligase SMURF1 mediates the ubiquitination and degradation of key factors from BMP/TGF-β pathway, NF-κB pathway, MAPK pathway, and other pathways, thereby regulating osteogenic differentiation. Notably, these pathways interconnected with each other and formed a complex regulatory network.

Candidate Homo sapiens genes, from OCR of the figure and alias matching: SMURF1, SMAD2, SMAD3, SMAD4, SMAD6, SMAD7, RARA, SMAD5, SMAD1, TNF
Candidate Mus musculus genes, from OCR of the figure and alias matching: Smurf1, Smad2, Smad3, Smad4, Smad6, Smad7, Rara, Smad5, Smad1, Tnf, Os, Om
